colec11 (ZFIN:ZDB-GENE-041114-11)
GO-CAM causal activity model. Organism: Danio rerio.

Annotated activities:
- colec11 acts causally upstream of or within neural crest cell migration [genetic interaction: PMID 21258343]